Pathway: iron-sulfur cluster biosynthesis
Organism: Photorhabdus laumondii subsp. laumondii (strain DSM 15139 / CIP 105565 / TT01) (Photorhabdus luminescens subsp. laumondii)

Class: Cofactor biosynthesis

Member: Cysteine desulfurase IscS, gene iscS (plu3283), UniProt Q7N224, EC 2.8.1.7
  (sulfur carrier)-H + L-cysteine = (sulfur carrier)-SH + L-alanine [RHEA:43892]
  Cofactors: pyridoxal 5'-phosphate
  Location: Cytoplasm
  Evidence for the pathway: by sequence model
Member: Cysteine desulfuration protein SufE, gene sufE (plu2617), UniProt Q7N3U6
  Location: Cytoplasm
  Function: Participates in cysteine desulfuration mediated by SufS. Cysteine desulfuration mobilizes sulfur from L-cysteine to yield L-alanine and constitutes an essential step in sulfur metabolism for biosynthesis of a variety of sulfur-containing biomolecules. Functions as a sulfur acceptor for SufS, by mediating the direct transfer of the sulfur atom from the S-sulfanylcysteine of SufS, an intermediate product of cysteine desulfuration process.
  Evidence for the pathway: by sequence model
Member: Cysteine desulfurase, gene sufS (plu2618), UniProt Q7N3U5, EC 2.8.1.7, 4.4.1.16
  (sulfur carrier)-H + L-cysteine = (sulfur carrier)-SH + L-alanine [RHEA:43892]
  L-selenocysteine + AH2 = hydrogenselenide + L-alanine + A + H(+) [RHEA:11632]
  Cofactors: pyridoxal 5'-phosphate
  Location: Cytoplasm
  Evidence for the pathway: by sequence model
